Biosynthesis of siderophore group nonribosomal peptides (pathway)

ModelSEED model template for Gram-positive bacteria, version 7. Each reaction is followed by the functional roles that bring it into a model.

Chorismate <=> Isochorismate (rxn01258; conditional)
  requires: Menaquinone-specific isochorismate synthase (EC 5.4.4.2) OR Isochorismate synthase (EC 5.4.4.2) of siderophore biosynthesis OR Isochorismate synthase (EC 5.4.4.2) OR Phylloquinone-specific isochorismate synthase (EC 5.4.4.2) OR Isochorismate synthase (EC 5.4.4.2) [bacillibactin] siderophore OR Isochorismate synthase (EC 5.4.4.2) [enterobactin] siderophore OR Isochorismate synthase (EC 5.4.4.2) [pyochelin] siderophore
H2O + Isochorismate => Pyruvate + 2,3-Dihydroxy-2,3-dihydrobenzoate (rxn02177; conditional)
  requires: Isochorismatase (EC 3.3.2.1) [enterobactin] siderophore OR Isochorismatase (EC 3.3.2.1) OR Isochorismatase (EC 3.3.2.1) of siderophore biosynthesis OR Isochorismatase (EC 3.3.2.1) [bacillibactin] siderophore
NAD + 2,3-Dihydroxy-2,3-dihydrobenzoate => NADH + H+ + 2,3-Dihydroxybenzoate (rxn01094; conditional)
  requires: 2,3-dihydro-2,3-dihydroxybenzoate dehydrogenase (EC 1.3.1.28) [enterobactin] siderophore OR 2,3-dihydro-2,3-dihydroxybenzoate dehydrogenase (EC 1.3.1.28) OR 2,3-dihydro-2,3-dihydroxybenzoate dehydrogenase (EC 1.3.1.28) [bacillibactin] siderophore
Isochorismate => Pyruvate + SALC (rxn04454; conditional)
  requires: Spore photoproduct lyase (EC 4.1.99.-)